High-throughput cluster 289
Organism: Saccharomyces cerevisiae S288C
Source: YHTP2008, clusters from affinity purification and mass spectrometry

Subunits:
BRE5
UBP3

Related known complex: Ubp3p-Bre5p complex